MNXR155395: Cis trans enoyl CoA isomerase cis tetradec 2 enoyl CoA

Reaction: Cis tetradec 2 enoyl CoATetradecenoyl CoA n C141 2Z CoA = (2E)-tetradecenoyl-CoA
Not balanced or not checked.
Compounds:
- Cis tetradec 2 enoyl CoATetradecenoyl CoA n C141 2Z CoA (MNXM1094270; biggM:tde_2Z_coa)
- (2E)-tetradecenoyl-CoA (MNXM1104173; chebi:61405), C35H56N7O17P3S, charge -4, SMILES CCCCCCCCCCC/C=C/C(=O)SCCNC(=O)CCNC(=O)[C@H](O)C(C)(C)COP(=O)([O-])OP(=O)([O-])OC[C@H]1O[C@@H](N2C=NC3=C2N=CN=C3N)[C@H](O)[C@@H]1OP(=O)([O-])[O-]

The same reaction in each source database:
- BiGG CTI1 (Cis trans enoyl CoA isomerase cis tetradec 2 enoyl CoA): Trans-Tetradec-2-enoyl-CoA = Cis tetradec 2 enoyl CoATetradecenoyl CoA  n C141 2Z CoA
